# The Cecropin (Cecropin) Family (TC 1.C.17)

Transporter Classification Database family. Class 1: Channels/Pores; subclass 1.C: Pore-Forming Toxins (Proteins and Peptides). Superfamily: Cecropin Superfamily.

Many organisms synthesize proteins (or peptides) which are degraded to relatively small hydrophobic or amphipathic, bioactive peptides. These peptides exhibit antibiotic, fungicidal, virucidal, hemolytic and/or tumoricidal activities by interacting with membranes and forming transmembrane channels that allow the free flow of electrolytes, metabolites and water across the phospholipid bilayers. Most of these peptides appear to function in biological warfare. There are many designations given to these bioactive peptides. They include the magainins, cecropins, melittins, defensins, bacteriocidins, etc. The proteins in each family within this functional superfamily are homologous, but they exhibit little or no significant sequence similarity with members of the other families. Thus, each family may have evolved independently. However, certain common structural features observed between members of distinct families suggest that at least some of these families share a common ancestry. The inhibition of steady-state transmembrane current produced by the antimicrobial peptide, cecropin A, was attributed to both the dipole potential drop and membrane lipid disordering in the presence of pepper alkaloids (Efimova et al. 2020).

Cecropins are produced by insects, particularly under conditions of infection. Cecropins A, B and D are close homologues consisting of 35-39 residues. They are found in the pupae of the cecropin moth, but related homologues named lepodopteran, bactericidin, moricin and sarcotoxin are produced by other insects. Several families of eukaryotic channel-forming amphipathic peptide, each from a different group of organisms, are recognized. Non-insect derived cecropin-like peptides are members of the Cecropin superfamily.

Peptides, indolicidin, aurein 1.2, magainin II, cecropin A and LL-37 all cause a general acceleration of essential lipid transport processes without altering the overall structure of the lipid membranes or creating organized pore-like structures (Nielsen et al. 2020).

Rapid scrambling of the lipid composition associated with enhanced lipid transport may trigger lethal signaling processes and enhance ion transport.

The generalized transport reaction catalyzed by channel-forming amphipathic peptides is: small solutes, electrolytes and water (in) small solutes, electrolytes and water (out).